Organism: Mesomycoplasma hyopneumoniae (strain 7448) (Mycoplasma hyopneumoniae)

Member: Probable serine hydroxymethyltransferase, gene glyA (MHP7448_0224), UniProt Q4A8E1, EC 2.1.2.1
  (6R)-5,10-methylene-5,6,7,8-tetrahydrofolate + glycine + H2O = (6S)-5,6,7,8-tetrahydrofolate + L-serine [RHEA:15481]
  Cofactors: pyridoxal 5'-phosphate
  Location: Cytoplasm
  Evidence for the pathway: by sequence model

Pathway: tetrahydrofolate interconversion (one-carbon metabolism) in Mesomycoplasma hyopneumoniae (strain 7448) (Mycoplasma hyopneumoniae).
